Relations of Homo sapiens EPHB6 in Comparative Toxicogenomics Database, through Pathway Commons
Gene-to-gene relations here were derived automatically, often by joining two papers through a shared chemical. They need not mean that one gene acts on the other.

EPHB6 has its expression controlled by INS [PMID 28628672]; TGFB1 [PMID 30165855].
EPHB6 is affected by 17beta-estradiol [PMID 30165855]; 2,2',5,5'-tetrachlorobiphenyl [PMID 36804509]; 3-isobutyl-1-methyl-7H-xanthine [PMID 28628672]; Arsenic [PMID 32525701, 36861143]; N(alpha)-methyl-L-tryptophan [PMID 31054353]; Selenium [PMID 19244175]; U0126 [PMID 17320366]; acrylamide [PMID 32763439]; aflatoxin B1 [PMID 22100608, 27153756]; all-trans-retinoic acid [PMID 23830798]; benzo[a]pyrene [PMID 27901495]; bisphenol A [PMID 28628672]; bisphenol F [PMID 28628672]; butanal [PMID 26079696]; calcitriol [PMID 21592394]; cisplatin [PMID 27594783]; cyclosporin A [PMID 20106945, 27989131]; dexamethasone [PMID 28628672]; doxorubicin [PMID 30031762]; folic acid [PMID 17320366]; fulvestrant [PMID 31601247]; homocysteine [PMID 17320366]; ibuprofen [PMID 17070997]; indometacin [PMID 28628672]; iron dichloride [PMID 35984750].
EPHB6 is affected by nickel atom [PMID 24768652]; nickel sulfate [PMID 18651567]; ochratoxin A [PMID 29098329]; rofecoxib [PMID 17070997]; silicon dioxide [PMID 23806026, 25895662]; testosterone [PMID 21592394]; triclosan [PMID 30510588]; urethane [PMID 28818685].